Ortholog: nonribosomal peptide synthetase protein BlmVI
KEGG ortholog K16106
Symbol: blmVI

Pathways
- Nonribosomal peptide structures (map01054)

Functional classification
- KEGG Orthology (KO) > Brite Hierarchies > Protein families: metabolism > Polyketide biosynthesis proteins
- Polyketide biosynthesis proteins > Polyketide synthase (PKS) > PKS-NRPS hybrid > Bacterial type (modular) > Bleomycin synthetase

References
- Du L et al. The biosynthetic gene cluster for the antitumor drug bleomycin from Streptomyces verticillus ATCC15003 supporting functional interactions between nonribosomal peptide synthetases and a polyketide synthase. Chem Biol 7:623-42 (2000) doi:10.1016/S1074-5521(00)00011-9
